Organism: Litchfieldella anticariensis (strain DSM 16096 / CECT 5854 / CIP 108499 / LMG 22089 / FP35) (Halomonas anticariensis)

Sub-pathway: L-cysteine from L-serine
Step 1 of 2: Serine O-succinyltransferase, gene L861_05420, UniProt S2KHP1, EC 2.3.1.-, 2.3.1.46
  succinyl-CoA + L-serine = O-succinyl-L-serine + CoA [RHEA:52820] PMID:28581482
  L-homoserine + succinyl-CoA = O-succinyl-L-homoserine + CoA [RHEA:22008] PMID:28581482
  Location: Cytoplasm
  Evidence for the pathway: curator inference (PMID:28581482)

Pathway: L-cysteine biosynthesis (amino-acid biosynthesis) in Litchfieldella anticariensis (strain DSM 16096 / CECT 5854 / CIP 108499 / LMG 22089 / FP35) (Halomonas anticariensis).
